# CUDC-101
Type: synthetic organic

Targets:
1. epidermal growth factor receptor [EGFR] (inhibitor, inhibition, non-selective; pIC50 8.6; human; PMID 20143778)
2. erb-b2 receptor tyrosine kinase 2 [ERBB2] (inhibitor, inhibition, non-selective; pIC50 7.8; human; PMID 20143778)
3. histone deacetylase 1 [HDAC1] (inhibitor, inhibition, non-selective; pIC50 8.4; human; PMID 20143778)
4. histone deacetylase 10 [HDAC10] (inhibitor, inhibition, non-selective; pIC50 7.6; human; PMID 20143778)
5. histone deacetylase 2 [HDAC2] (inhibitor, inhibition, non-selective; pIC50 7.9; human; PMID 20143778)
6. histone deacetylase 3 [HDAC3] (inhibitor, inhibition, non-selective; pIC50 8.0; human; PMID 20143778)
7. histone deacetylase 4 [HDAC4] (inhibitor, inhibition, non-selective; pIC50 7.9; human; PMID 20143778)
8. histone deacetylase 5 [HDAC5] (inhibitor, inhibition, non-selective; pIC50 7.9; human; PMID 20143778)
9. histone deacetylase 6 [HDAC6] (inhibitor, inhibition, non-selective; pIC50 8.3; human; PMID 20143778)
10. histone deacetylase 7 [HDAC7] (inhibitor, inhibition, non-selective; pIC50 6.4; human; PMID 20143778)
11. histone deacetylase 8 [HDAC8] (inhibitor, inhibition, non-selective; pIC50 7.1; human; PMID 20143778)
12. histone deacetylase 9 [HDAC9] (inhibitor, inhibition, non-selective; pIC50 7.2; human; PMID 20143778)